Pathway figure: Machinery and Developmental Role of Retinoic Acid Signaling in Echinoderms
Paper: Machinery and Developmental Role of Retinoic Acid Signaling in Echinoderms. Shumpei Yamakawa, et al. Cells. 2022 Feb;11(3):523. PMC8834484, F1
Text mining of the figure suggests these Homo sapiens genes: SORD, CYP26A1, CYP26B1, CYP26C1, FABP5, FABP5P1, CRABP1, PPARA, PPARD, PPARG, RXRA, RXRB, RXRG, RARA, RAB40B, RARB, RARG

Caption: Schematic pathway and components of retinoic acid (RA) signaling in echinoderms. The signaling pathway is divided into three steps: RA synthesis/degradation, RA transport, and gene expression regulation. Dotted arrows indicate the direction of signaling transduction; orange and gray indicate canonical and non-canonical pathways, respectively. Squares indicate enzymes and retinal derivatives; blue, brown indicate enzymes with canonical and non-canonical pathways, respectively, and yellow indicates retinol derivatives. Solid arrows indicate enzyme functions.
